A drug

[Properties]
- Formula: C24H29F3N8O5S
- Exact mass: 598.1934
- Mol weight: 598.60

[Efficacy]
- Antineoplastic, Phosphatidylinositol 3-kinase inhibitor

[Targets]
- PIK3CA

[Pathways of the targets]
- PI3K-Akt signaling pathway (hsa04151)
- Pathways in cancer (hsa05200)

[Interactions]
- CYP induction: CYP2B6, CYP2C8, CYP2C9, CYP2C19, CYP3A

[Class]
- Antineoplastic
- DG03139  PI3K inhibitor
- Metabolizing enzyme inducer
- DG02891  CYP2B6 inducer
- DG01640  CYP2C8 inducer
- DG02886  CYP2C9 inducer
- DG02885  CYP2C19 inducer
- DG02853  CYP3A/CYP3A4 inducer

The drug described above: Risovalisib (INN)
KEGG drug D12836

[Classification]
- Drug groups > Antineoplastic > DG03139  PI3K inhibitor > DG03302  Risovalisib
- Drug groups > Metabolizing enzyme inducer > DG02891  CYP2B6 inducer > DG03302  Risovalisib
- Drug groups > Metabolizing enzyme inducer > DG01640  CYP2C8 inducer > DG03302  Risovalisib
- Drug groups > Metabolizing enzyme inducer > DG02886  CYP2C9 inducer > DG03302  Risovalisib
- Drug groups > Metabolizing enzyme inducer > DG02885  CYP2C19 inducer > DG03302  Risovalisib
- Drug groups > Metabolizing enzyme inducer > DG02853  CYP3A/CYP3A4 inducer > DG03302  Risovalisib
- Target-based classification of drugs > Enzymes > Transferases (EC2) > Phosphotransferase > PIK3CA
- Drug metabolizing enzymes and transporters [br08309.html] > Drug metabolizing enzymes

[Comment]
- Chemical structure group: DG03302
- Product (DG03302): D12837<JP>

[Cross-references]
- CAS: 1494684-28-4
- PubChem: 497621249
